Transcription factor: ZNF667 (zinc finger protein 667)
Species: Homo sapiens
Database: CollecTRI
Content: signed transcription factor to target gene interactions collected from curated and text-mined resources

Targets with no sign in the literature, counted as activated by default (2):
- BAX (BCL2 associated X, apoptosis regulator): ExTRI; PMID 24349374
- ZNF667 (zinc finger protein 667): ExTRI; PMID 20488243
